5-hexacosenal (cpd24967) in ModelSEED biochemistry

formula C26H50O, charge 0, mass 378.0; SMILES CCCCCCCCCCCCCCCCCCCC/C=C/CCCC=O; InChIKey ZSMIJNNCOXQNIR-QURGRASLSA-N

MetaCyc CPD-7912

Formed in:
- NADP + 1-Hexacosanol <=> NADPH + 3 H+ + 5-hexacosenal (rxn36121, EC 1.1.1.71)
- NAD + 1-Hexacosanol <=> NADH + 3 H+ + 5-hexacosenal (rxn36122, EC 1.1.1.71)
Consumed in:
- H2O + NADP + 5-hexacosenal => NADPH + hexacosanoate (rxn36518, EC 1.2.1.5)
- H2O + NAD + 5-hexacosenal => NADH + hexacosanoate (rxn36519, EC 1.2.1.5)